TFAP2A acts as a transcriptional repressor during retinoic acid induced cell differentiation

Organism: Homo sapiens
Source: Reactome R-HSA-8869496

Part of: Transcriptional regulation by the AP-2 (TFAP2) family of transcription factors

During retinoic acid-induced cell differentiation, TFAP2A, in complex with NPM1 (nucleophosmin), represses transcription of HSPD1 (Hsp60), NOP2 (p120) and MYBL2 (b-Myb). The repression of gene expression probably involves the recruitment of histone deacetylases HDAC1 and HDCA2 to target promoters by NPM1. The complex of TFAP2A and NPM1 can also be detected at the NPM1 promoter, which is in agreement with decreased NPM1 expression after retinoic acid treatment. The level of TFAP2A increases in response to the retinoic acid treatment (Liu et al. 2007). NOP2 and MYBL2 are both proliferation markers (Valdez et al. 1992, Saville and Watson 1998).
Evidence (PubMed): 1394192, 9840932, 17318229

Steps in order:

Step 1: NPM1 binds TFAP2A homodimer
In response to retinoic acid treatment, NPM1 (nucleophosmin) forms a complex with the TFAP2A (AP-2 alpha) homodimer (Liu et al. 2007).
Inputs: TFAP2A homodimer + NPM1
Outputs: NPM1:TFAP2A homodimer
Location: nucleoplasm
Positive regulators: atRA
Where:
  TFAP2A homodimer = complex of 2 TFAP2A
  NPM1:TFAP2A homodimer = complex of TFAP2A homodimer, NPM1
  atRA = all-trans-retinoic acid
Evidence (PubMed): 17318229
Follows, from another pathway: AP-2 (TFAP2) transcription factors form homo- and heterodimers (in Activation of the TFAP2 (AP-2) family of transcription factors)
Leads to: step 2, step 6, step 4

Step 2: TFPA2A homodimer and NPM1 bind the MYBL2 gene promoter
In response to retinoic acid treatment, TFAP2A (AP-2 alpha) homodimers in complex with NPM1 (nucleophosmin) are recruited to the AP-2 alpha response element in the promoter of the transcription factor MYBL2 (b-Myb) (Liu et al. 2007).
Inputs: NPM1:TFAP2A homodimer + MYBL2 gene
Outputs: NPM1:TFAP2A homodimer:MYBL2 gene
Location: nucleoplasm
Where:
  NPM1:TFAP2A homodimer:MYBL2 gene = complex of NPM1:TFAP2A homodimer, MYBL2 gene
Evidence (PubMed): 17318229
Leads to: step 3

Step 3: The MYBL2 gene expression is repressed by the complex of NPM1 and TFAP2A homodimer
In the course of retinoic acid-induced cell differentiation, formation of the complex between NPM1 (nucleophosmin) and TFAP2A (AP-2 alpha) homodimer, bound to the AP-2 alpha response element in the promoter of the MYBL2 (b-Myb) gene, represses transcription of the transcription factor MYBL2. Transcriptional repression probably involves NPM1-mediated recruitment of histone deacetylases HDAC1 and HDAC2 to the MYBL2 gene promoter (Liu et al. 2007). MYBL2 is involved in promotion of cellular proliferation (Saville and Watson 1998).
Inputs: MYBL2 gene
Outputs: MYBL2
Location: nucleoplasm
Inhibited by: NPM1:TFAP2A homodimer:MYBL2 gene (active unit: NPM1:TFAP2A homodimer)
Evidence (PubMed): 9840932, 17318229

Step 4: TFPA2A homodimer and NPM1 bind the NOP2 gene promoter
In response to retinoic acid treatment, TFAP2A (AP-2 alpha) homodimers in complex with NPM1 (nucleophosmin) are recruited to the AP-2 alpha response element in the promoter of the nucleolar protein NOP2 (p120) (Liu et al. 2007).
Inputs: NPM1:TFAP2A homodimer + NOP2 gene
Outputs: NPM1:TFAP2A homodimer:NOP2 gene
Location: nucleoplasm
Where:
  NPM1:TFAP2A homodimer:NOP2 gene = complex of NPM1:TFAP2A homodimer, NOP2 gene
Evidence (PubMed): 17318229
Leads to: step 5

Step 5: The NOP2 gene expression is repressed by the complex of NPM1 and TFAP2A homodimer
In the course of retinoic acid-induced cell differentiation, formation of the complex between NPM1 (nucleophosmin) and TFAP2A (AP-2 alpha) homodimer, bound to the AP-2 alpha response element in the promoter of the NOP2 (p120) gene, represses transcription of the nucleolar protein NOP2. Transcriptional repression probably involves NPM1-mediated recruitment of histone deacetylases HDAC1 and HDAC2 to the NOP2 gene promoter (Liu et al. 2007). NOP2 is a proliferation marker (Valdez et al. 1992).
Inputs: NOP2 gene
Outputs: NOP2
Location: nucleoplasm
Inhibited by: NPM1:TFAP2A homodimer:NOP2 gene (active unit: NPM1:TFAP2A homodimer)
Evidence (PubMed): 1394192, 17318229

Step 6: TFPA2A homodimer and NPM1 bind the HSPD1 gene promoter
In response to retinoic acid treatment, TFAP2A (AP-2 alpha) homodimers in complex with NPM1 (nucleophosmin) are recruited to the AP-2 alpha response element in the promoter of the mitochondrial chaperonin gene HSPD1 (Hsp60) (Liu et al. 2007).
Inputs: NPM1:TFAP2A homodimer + HSPD1 gene
Outputs: NPM1:TFAP2A homodimer:HSPD1 gene
Location: nucleoplasm
Where:
  NPM1:TFAP2A homodimer:HSPD1 gene = complex of NPM1:TFAP2A homodimer, HSPD1 gene
Evidence (PubMed): 17318229
Leads to: step 7

Step 7: HSPD1 gene expression is repressed by the complex of NPM1 and TFAP2A homodimer
In the course of retinoic acid-induced cell differentiation, formation of the complex between NPM1 (nucleophosmin) and TFAP2A (AP-2 alpha) homodimer, bound to the AP-2 alpha response element in the promoter of the HSPD1 (Hsp60) gene, represses transcription of the mitochondrial matrix chaperonin HSPD1. Transcriptional repression probably involves NPM1-mediated recruitment of histone deacetylases HDAC1 and HDAC2 to the HSPD1 gene promoter (Liu et al. 2007).
Inputs: HSPD1 gene [nucleoplasm]
Outputs: HSPD1 [mitochondrial matrix]
Inhibited by: NPM1:TFAP2A homodimer:HSPD1 gene [nucleoplasm] (active unit: NPM1:TFAP2A homodimer)
Evidence (PubMed): 17318229

Genes (5): HSPD1, MYBL2, NOP2, NPM1, TFAP2A